Reaction catalysed:
- 3-hydroxyanthranilate + S-adenosyl-L-methionine = 3-hydroxy-4-methylanthranilate + S-adenosyl-L-homocysteine + H(+)
Rhea reactions: 3-hydroxyanthranilate + S-adenosyl-L-methionine = 3-hydroxy-4-methylanthranilate + S-adenosyl-L-homocysteine + H(+) (RHEA:17833)

This is EC 2.1.1.97, 3-hydroxyanthranilate 4-C-methyltransferase.
Class: Transferases (EC 2.-.-.-) > Transferring one-carbon groups (EC 2.1.-.-) > Methyltransferases (EC 2.1.1.-)
Comments:
- Involved in the biosynthesis of the antibiotic actinomycin in Streptomyces antibioticus.
